Pathway figure: The role of mGlu5 activation in neuropathic pain
Paper: Metabotropic Glutamate Receptor 5: A Potential Target for Neuropathic Pain Treatment. Chalton Manengu, et al. Curr Neuropharmacol. 2024 Oct 14;23(3). PMC11808587, F2
Possible Homo sapiens genes, matched automatically to the figure's text: CXCL10, CCL2, TRPV1, TRPA1

Caption: Schematic illustration of the role of mGlu5 activation in neuropathic pain. Activation of mGlu5 stimulates the PLC, producing IP3 and diacylglycerol. IP3 releases calcium from cellular stores, activating calcium-dependent ion channels; intracellular calcium and DAG stimulate PKC and its associated downstream signaling pathways. Activation of mGlu5 also activates the PI3K signaling pathway with the subsequent activation by phosphorylation of the pro-survival protein kinase Akt [created in BioRender]
